XapR regulon
Enterobacter sp. 638, RegPrecise 3

Biological process: Xanthosine utilization
Effector: Deoxyinosine; Xanthosine
Regulator family: LysR
Regulator locus tag: Ent638_2932
Regulog: XapR - Enterobacteriales
Regulator type: Transcription factor
Regulation mode: activator
Size: 3 genes in 1 operons
Method: comparative genomics reconstruction; positions are relative to the first gene's start codon

Regulated operons:
- xapA-xapB-xapR. Site: TTGATACTGAAAGAGTATTGA at -121 (score 5.2). Genes: xapA (Ent638_2934): Xanthosine phosphorylase (EC 2.4.2.1); xapB (Ent638_2933): Xanthosine permease; xapR (Ent638_2932): Xanthosine operon regulatory protein XapR, LysR family.
